Organism: Homo sapiens
Source: CORUM
Purification: coimmunoprecipitation
Reference: PMID 9326658

Subunits (2):
- APC (APC regulator of Wnt signaling pathway): Adenomatous polyposis coli protein
- DLG4 (discs large MAGUK scaffold protein 4): Disks large homolog 4

Complex: APC-DLG4 complex
Functions: cell morphogenesis; cell growth; cell migration
